Activation pathway of pDCs responding to viral nucleic acids and negative regulation of the pDC function by surface receptors
Plasmacytoid dendritic cells in antiviral immunity and autoimmunity. TANG Fei, et al. Sci China Life Sci. ;53(2):172-182. PMC3652575, F2

The activation pathway of pDCs responding to viral nucleic acids and negative regulation of the pDC function by surface receptors. When exposed to viruses or nucleic acids, TLR7 and TLR9 translocate to the endosome to get engaged with ssRNA or dsDNA, leading to the conformational changes in the TLRs. Then a multi-protein signaling complex is formed, including MyD88, BTK, TRAF6, IRAK1, and IRAK4, and this complex activates MAPKs and transcriptional factors, such as NF-κB, and IRF7. Following the activation, the transcription factors translocate into nuclei and initiate the transcription of type I IFNs, pro-inflammatory cytokines (such as IL-6 and TNF-α), and co-stimulatory molecules (such as CD80, CD86). Meanwhile, pDCs express some surface regulatory receptors, such as BDCA-2, ILT7, NKp44, and Siglec-H, to inhibit type I IFNs production through the ITAM signaling pathway.

Candidate Homo sapiens genes, from OCR of the figure and alias matching: MYD88, TRAF6, TLR7, BTK, TLR9, IRAK4, IRAK1, IRF7, CD80, CD86, IL6
Candidate Mus musculus genes, from OCR of the figure and alias matching: Myd88, Traf6, Tlr7, Btk, Tlr9, Irak4, Irak1, Irf7, Ifna, Cd80, Cd86, Il6
